# Amine oxidase [flavin-containing] B (MAOB, UniProt P27338)

Organism: Homo sapiens
Cofactors: FAD
EC: 1.4.3.4

## Reactions catalysed
Citalopram + Water + Oxygen => Citalopram aldehyde + Dimethylamine + Hydrogen peroxide
N-Desmethylcitalopram + Water + Oxygen => Citalopram aldehyde + Methylammonium + Hydrogen peroxide
Didemethylcitalopram + Water + Oxygen => Citalopram aldehyde + Ammonia + Hydrogen peroxide
Didemethylcitalopram => Citalopram aldehyde

## Function
Catalyzes the oxidative deamination of biogenic and xenobiotic amines and has important functions in the metabolism of neuroactive and vasoactive amines in the central nervous system and peripheral tissues. MAOB preferentially degrades benzylamine and phenylethylamine.